Sumo3 (MGI:MGI:1336201)
GO-CAM causal activity model. Organism: Mus musculus.

Annotated activities:
- Sumo3 has SUMO transferase activity [direct assay: PMID 15767674]
- Sumo3 acts causally upstream of or within protein localization to nucleus (primary input Bmal1) [direct assay: PMID 18644859]
- Sumo3 acts causally upstream of or within positive regulation of ubiquitin-dependent protein catabolic process [direct assay: PMID 18644859]
- Sumo3 acts causally upstream of or within protein sumoylation [direct assay: PMID 18644859]
Other statements:
- Sumo3 (located in nuclear body) [direct assay: PMID 18644859]